Drug: Iomethin I 125 (USAN)
KEGG drug D04579

## Properties
- Formula: C14H18IN3
- Exact mass: 353.0547
- Mol weight: 355.22

## Efficacy
- Diagnostic aid (neoplasm), Radioactive agent

## Cross-references
- CAS: 17033-82-8
- PubChem: 47206423
- LigandBox: D04579
- NIKKAJI: J9.667I
